MNXR149242: dTDP-L-mycarose:erythronolide-B 3-O-alpha-mycarosyltransferase

Reaction: dTDP (MNXM152) + H(+) (MNXM1) + 3-O-alpha-L-mycarosylerythronolide B (MNXM734583) = dTDP-beta-L-mycarose (MNXM735421) + erythronolide B (MNXM738371)
Mass and charge balanced.
EC numbers: 2.4.1.-; 2.4.1.328 (erythronolide mycarosyltransferase)

The same reaction in each source database:
- KEGG R05530 (dTDP-L-mycarose:erythronolide-B 3-O-alpha-mycarosyltransferase): Erythronolide B + dTDP-L-mycarose <=> 3-O-alpha-Mycarosylerythronolide B + dTDP
- MetaCyc RXN-12933: dTDP-beta-L-mycarose + erythronolide B <=> 3-alpha-mycarosylerythronolide B + dTDP + H+
- Rhea 41576: dTDP-beta-L-mycarose + erythronolide B = 3-O-alpha-L-mycarosylerythronolide B + dTDP + H(+)
- ModelSEED rxn03819 (dTDP-L-mycarose:erythronolide-B 3-O-alpha-mycarosyltransferase; R05530; dTDP-D-mycarose glycosyltransferase; dTDP-L-mycarosyl: erythronolide B mycarosyltransferase): dTDP + 3-O-Mycarosylerythronolide B = dTDP-beta-L-mycarose + Erythronolide B
